Pathway: L-histidine degradation into L-glutamate
Organism: Burkholderia mallei (strain ATCC 23344)

Class: Amino-acid degradation

Sub-pathway: N-formimidoyl-L-glutamate from L-histidine
Step 1 of 3: Histidine ammonia-lyase, gene hutH (BMA0645), UniProt Q62LJ6, EC 4.3.1.3
  L-histidine = trans-urocanate + NH4(+) [RHEA:21232]
  Location: Cytoplasm
  Evidence for the pathway: by sequence model
Step 3 of 3: Imidazolonepropionase, gene hutI (BMA0649), UniProt Q62LJ2, EC 3.5.2.7
  4-imidazolone-5-propanoate + H2O = N-formimidoyl-L-glutamate [RHEA:23660]
  Cofactors: Zn(2+), Fe(3+)
  Location: Cytoplasm
  Function: Catalyzes the hydrolytic cleavage of the carbon-nitrogen bond in imidazolone-5-propanoate to yield N-formimidoyl-L-glutamate. It is the third step in the universal histidine degradation pathway.
  Evidence for the pathway: by sequence model
